# Ras-related protein Rab-18
KEGG ortholog K07910
Symbol: RAB18

[Diseases]
- Warburg micro syndrome (H00792)

[Functional classification]
- KEGG Orthology (KO) > Brite Hierarchies > Protein families: genetic information processing > Membrane trafficking
- KEGG Orthology (KO) > Brite Hierarchies > Protein families: signaling and cellular processes > GTP-binding proteins
- Membrane trafficking > Others > Specific organelles associated proteins > Lipid droplets
- GTP-binding proteins > Small (monomeric) G-proteins > Rab Family > Rab12/18

[Genes in model organisms]
- Homo sapiens (human): RAB18
- Mus musculus (house mouse): Rab18
- Drosophila melanogaster (fruit fly): Rab18
- Caenorhabditis elegans (nematode): rab-18
- Arabidopsis thaliana (thale cress): RAB18, RABC2A
- Rattus norvegicus (rat): Rab18
- Danio rerio (zebrafish): rab18a, rab18b
- Oryza sativa japonica (Japanese rice): 136356131, 4331607, 4348795

[References]
- Bem D et al. Loss-of-function mutations in RAB18 cause Warburg micro syndrome. Am J Hum Genet 88:499-507 (2011) doi:10.1016/j.ajhg.2011.03.012
